Curated chemical-gene interactions, Comparative Toxicogenomics Database
Organism: Mus musculus

The compound results in decreased activity of protein:
- Trp53 (PMID 22242153)

Interactions in context:
- the compound inhibits the reaction [TRP53 protein promotes the reaction [GW8510 results in increased expression of INS2 mRNA]] (PMID 22242153)

Effects on cell and tissue processes:
- the compound inhibits the reaction [Particulate Matter results in decreased cell population proliferation], in Fibroblasts, Cell Line (PMID 25336953)
- the compound promotes the reaction [cupric oxide analog results in decreased cell population proliferation], in Fibroblasts, Cell Line (PMID 25336953)

Compound: QB 102 (MeSH C442830)
